Reaction catalysed:
- UDP-alpha-D-galacturonate + H(+) = UDP-beta-L-arabinopyranose + CO2
Rhea reactions: UDP-alpha-D-galacturonate + H(+) = UDP-beta-L-arabinopyranose + CO2 (RHEA:19725)

This is EC 4.1.1.67, UDP-galacturonate decarboxylase.
Other names: UDP-D-galacturonate carboxy-lyase
Class: Lyases (EC 4.-.-.-) > Carbon-carbon lyases (EC 4.1.-.-) > Carboxy-lyases (EC 4.1.1.-)
